CDK10 (Homo sapiens): relations recorded in PhosphoSitePlus

CDK10 controls phosphorylation of ETS2 [PMID 24218572, 26871468].